KCNA5: innate immunity interactions
Curated in InnateDB. Organism: Homo sapiens.

KCNA5 physically interacts with ERBB2IP (physical interaction). peptide array, PMID 15123239; unspecified method, PMID 15123239
SNTA1 physically interacts with KCNA5 (physical interaction). peptide array, PMID 15123239; unspecified method, PMID 15123239